EIF5A hypusination in Aspergillus niger (strain ATCC MYA-4892 / CBS 513.88 / FGSC A1513)

Class: Protein modification

Member: Deoxyhypusine hydroxylase, gene lia1, UniProt A2QXL3, EC 1.14.99.29
  [eIF5A protein]-deoxyhypusine + AH2 + O2 = [eIF5A protein]-hypusine + A + H2O [RHEA:14101]
  Cofactors: Fe(2+)
  Location: Cytoplasm. Nucleus
  Evidence for the pathway: by sequence model
